Assembly of Viral Components at the Budding Site
Signed pathway graph from Reactome. Organism: Homo sapiens.
Genes (2): CALR, CANX

CALR activates or gives rise to (+) UniProt:P03452 HA
CANX activates or gives rise to (+) UniProt:P03452 HA
UniProt:P03452 HA activates or gives rise to (+) UniProt:P03452 HA
Trimeric palmitylated HA is a complex of UniProt:P03452 HA
Trimeric palmitylated HA activates or gives rise to (+) Trimeric palmitylated HA; Glycosylated, palmitylated and folded HA trimer:Lipid Raft Complex
UniProt:P03468 NA activates or gives rise to (+) UniProt:P03468 NA
Gycosylated NA Tetramer is a complex of UniProt:P03468 NA
Gycosylated NA Tetramer activates or gives rise to (+) Gycosylated NA Tetramer:Lipid Raft
UniProt:P06821 M activates or gives rise to (+) UniProt:P06821 M
UniProt:P03485 M activates or gives rise to (+) UniProt:P03485 M
Glycosylated, palmitylated and folded HA trimer:Lipid Raft Complex activates or gives rise to (+) NP:Lipid Raft; Glycosylated, palmitylated and folded HA trimer:Lipid Raft Complex; M2 Tetramer; Gycosylated NA Tetramer:Lipid Raft
Gycosylated NA Tetramer:Lipid Raft activates or gives rise to (+) NP:Lipid Raft; Glycosylated, palmitylated and folded HA trimer:Lipid Raft Complex; M2 Tetramer; Gycosylated NA Tetramer:Lipid Raft
M2 Tetramer is a complex of UniProt:P06821 M
M2 Tetramer activates or gives rise to (+) NP:Lipid Raft; Glycosylated, palmitylated and folded HA trimer:Lipid Raft Complex; Gycosylated NA Tetramer:Lipid Raft; M2 Tetramer
NP:Lipid Raft is a complex of UniProt:P03466 NP
NP:Lipid Raft activates or gives rise to (+) NP:Lipid Raft; Glycosylated, palmitylated and folded HA trimer:Lipid Raft Complex; M2 Tetramer; Gycosylated NA Tetramer:Lipid Raft